Map depicting the pathway of metabolites in glycolysis, the PPP, and glutathione pathway of SASP- and 2DG-treated cells under hypoxia (1% O2 and 5% CO2)
Metabolic Profiling of Human Gastric Cancer Cells Treated With Salazosulfapyridine. Kohei Takizawa, et al. Technol Cancer Res Treat. 2020;19:1533033820928621. PMC7385828, F3

Map depicting the pathway of metabolites in glycolysis, the PPP, and glutathione pathway of SASP- and 2DG-treated cells under hypoxia (1% O2 and 5% CO2). Cells were divided into 4 groups: untreated and treated with 0.3 mM SASP, 6 mM 2DG, or 0.3 mM SASP + 6 mM 2DG. Treated cells were cultured for 16 hours under hypoxia and subjected to metabolomics analyses. White, light gray, dark gray, and black boxes represent relative ratios of untreated and 0.3 mM SASP-, 6 mM 2DG-, and 0.3 mM SASP + 6 mM 2DG-treated cells, respectively, to untreated cells under hypoxia. The graph represents mitigated (Cysteine) Cys in SASP-treated cells. Lower values were detected for lactic acid (glycolysis pathway) and NADPH (PPP pathway) in 2DG-treated cells. Reduced glutathione was decreased in SASP- and SASP + 2DG-treated cells. Error bars represent SD (n = 3). P < .05 indicates statistical significance and is represented as ⋆. 2DG indicates 2-deoxyglucose; NADPH, reduced nicotinamide adenine dinucleotide phosphate; PPP, pentose phosphate pathway; SASP, salazosulfapyridine.
